dimethylsulfoniopropanoate biosynthesis III (algae and phytoplankton)

Source: MetaCyc pathway diagram

Identifier: PWY-6053

Processes:
1. a 2-oxo carboxylate + met <=> 4-(methylsulfanyl)-2-oxobutanoate + a proteinogenic amino acid
   catalysed by: YbdL; MtnE; TyrB (needs or is activated by PLP) (inhibited by L-canaline, carboxymethoxylamine); At3g19710
2. A(H2) + 4-(methylsulfanyl)-2-oxobutanoate => 2-hydroxy-4-(methylsulfanyl)butanoate + A
3. 2-hydroxy-4-(methylsulfanyl)butanoate + a methylated methyl donor + H+ => dimethylsulfonio-2-hydroxybutanoate + a demethylated methyl donor
4. 2 A + H2O + dimethylsulfonio-2-hydroxybutanoate => DMSP + 2 A(H2) + CO2
